MNXR145828: sterol,NADPH:oxygen oxidoreductase (14-methyl cleaving)

Reaction: 2 H(+) (MNXM1) + obtusifoliol (MNXM732526) + 3 O2 (MNXM735438) + 3 NADPH (MNXM738702) = 4alpha-methyl-5alpha-ergosta-8,14,24(28)-trien-3beta-ol (MNXM2619) + formate (MNXM39) + 3 NADP(+) (MNXM5) + 4 H2O (WATER)
Mass and charge balanced.
EC numbers: 1.14.13.70 (Transferred entry: 1.14.14.154)

The same reaction in each source database:
- ModelSEED rxn03996 (sterol,NADPH:oxygen oxidoreductase (14-methyl cleaving); R05731; lanosterol 14-demethylase; lanosterol 14alpha-demethylase; obtusufoliol 14-demethylase; sterol 14-demethylase; sterol 14alpha-demethylase): 3 NADPH + 3 O2 + 2 H+ + Obtusifoliol = 4 H2O + 3 NADP + Formate + delta8,14 -Sterol
- ModelSEED rxn17093 (sterol 14-demethylase; 1.14.13.70-RXN.r; lanosterol 14-demethylase; lanosterol 14alpha-demethylase; obtusufoliol 14-demethylase; sterol 14alpha-demethylase; sterol,NADPH:oxygen oxidoreductase (14-methyl cleaving)): 3 NADPH + 3 O2 + 2 H+ + Obtusifoliol = 4 H2O + 3 NADP + Formate + delta8,14 -Sterol
